probable transcriptional regulator (PA0367)

Organism: Pseudomonas aeruginosa PAO1
Location: Cytoplasmic
Specific function: DNA binding

Gene Ontology:
Function: DNA binding